Pathway figure: Endocannabinoid modulation of mood- and psychosis-related monoaminergic circuits
Paper: The Endocannabinoid System in Neuropsychiatric Disorders: Mechanisms, Dysregulation and Therapeutic Potential. Timur Mušić, et al. Biomedicines. 2026 May;14(5). PMC13203790, F4
Text mining of the figure suggests these Homo sapiens genes: CNR1, HPSE, FAAH, FA2H, OPN1MW, WAS

Caption: Endocannabinoid modulation of mood- and psychosis-related monoaminergic circuits. The ECS regulates serotonergic (left) and dopaminergic (right) pathways via CB1 receptors, thereby influencing mood, stress responsivity, neuroplasticity, and psychosis vulnerability. AEA and 2-AG modulate neurotransmission in both systems. Reduced AEA signaling and impaired CB1 function are associated with increased stress reactivity, anhedonia, and treatment resistance in MDD, whereas region-specific ECS alterations interacting with dopamine dysregulation contribute to psychosis. THC (CB1 agonist) may induce psychotomimetic effects and mood destabilization, while CBD (negative allosteric modulator of CB1 and indirect ECS regulator) exhibits anxiolytic and potential antidepressant and antipsychotic effects. Clinical outcomes depend on cannabinoid composition, dose, and individual susceptibility. Upward (↑) and downward (↓) arrows indicate relative increases or decreases in concentration, activity, or physiological effect, while dashed arrows denote modulatory or inhibitory influences, including feedback regulation and indirect effects. ECS—endocannabinoid system; AEA—anandamide; 2-AG—2-arachidonoylglycerol; CB1—cannabinoid receptor type 1; HPA axis—hypothalamic–pituitary–adrenal axis; THC—Δ9-tetrahydrocannabinol; CBD—cannabidiol. Conceptually adapted from [35,36,37,38,62,63,64,65,66,67,68,69,70,71,72,73,74,75,76,77]. Created in BioRender. Mušić T. (2026), https://BioRender.com/bwvi7mp (accessed on 20 February 2026)
